N-Phospholombricine (cpd09877) in ModelSEED biochemistry

formula C6H14N4O9P2, charge -2, mass 348.0; SMILES [NH2+]=C(NCCOP(=O)([O-])OC[C@H]([NH3+])C(=O)[O-])NP(=O)([O-])[O-]; InChIKey QOYUHKALUMVCHB-BYPYZUCNSA-L

Synonyms: (11S)-11-azaniumyl-3-iminio-1,1,8-trioxido-7,9-dioxa-2,4-diaza-1,8-diphosphadodecan-12-oate 1,8-dioxide; 2-amino-3-[hydroxy-[2-(N-phosphonocarbamimidoyl)aminoethoxy] phosphinoyl]oxy-propanoic acid; D-2-amino-3-[hydroxy-[2-(N-phosphonocarbamimidoyl)aminoethoxy] phosphinoyl]oxy-propanoate; N-Phospho-L-lombricine; N-phospho-L-lombricine; N-phosphonato-L-lombricine; N-phosphonato-L-lombricine dianion; Nomega-phospho-D-lombricine

KEGG C14178; MetaCyc N-PHOSPHOLOMBRICINE; ChEBI 58356

Formed in:
- ATP + Lombricine <=> ADP + H+ + N-Phospholombricine (rxn04785, EC 2.7.3.5)
- ATP + D-Lombricine <=> ADP + H+ + N-Phospholombricine (rxn20049, EC 2.7.3.5)